Organism: Lactobacillus delbrueckii subsp. bulgaricus ATCC BAA-365
Source: RegPrecise 3
Regulator type: RNA regulatory element
Size: 1 genes in 1 operons
Method: comparative genomics reconstruction; positions are relative to the first gene's start codon

Regulated operons:
- thrS. Element: AGTAAATAGAAGACA... at -239 (score 49.6). Genes: thrS (LBUL_1401): Threonyl-tRNA synthetase (EC 6.1.1.3).

Regulon: T-box(Thr) regulon
Biological process: Amino acid metabolism
Effector: Thr-tRNA
Regulator family: RF00230
Regulog: T-box(Thr) - Lactobacillaceae
